FR 118487
Rattus norvegicus, Comparative Toxicogenomics Database, MeSH C096036

Interactions in context:
- FR 118487 inhibits the reaction [Diethylnitrosamine results in increased expression of AFP protein] (PMID 19394651)
- FR 118487 inhibits the reaction [Diethylnitrosamine results in increased expression of CXCL8 protein] (PMID 19394651)
- FR 118487 inhibits the reaction [Diethylnitrosamine results in increased expression of PECAM1 protein] (PMID 19394651)
